Relations of Homo sapiens NDUFA8 in Recon X, through Pathway Commons
These relations were computed from reaction records, so a cited paper may support only one of the underlying steps.

NDUFA8 catalyses a step that follows the step catalysed by ABAT [PMID 2925663, 7721088, 8155713, 8269919, 8786138, 9417993 and 1 more]; ALDH1B1 [PMID 7180843, 10453733, 11047755, 19185523, 19185524]; ALDH2 [PMID 7180843, 10453733, 11047755, 19185523, 19185524]; ALDH3A2 [PMID 7180843, 10453733, 11047755, 19185523, 19185524]; ALDH7A1 [PMID 7180843, 10453733, 11047755, 19185523, 19185524]; ALDH9A1 [PMID 7180843, 10453733, 11047755, 19185523, 19185524]; CFAP410 [PMID 340460, 2115809, 2923620, 3338458, 7180843, 8401296 and 8 more]; COQ3 [PMID 1965190, 7180843, 7380842, 10777520, 11051212, 19185523 and 1 more]; ENTPD1 [PMID 3081514, 7180843, 19185523, 19185524]; ENTPD3 [PMID 3081514, 7180843, 19185523, 19185524]; ENTPD8 [PMID 3081514, 7180843, 19185523, 19185524]; LEFTY1 [PMID 3597357, 7180843, 9214289, 19185523, 19185524]; MARK1 [PMID 340460, 2115809, 2923620, 3338458, 7180843, 8401296 and 8 more]; PFKL [PMID 340460, 2115809, 2923620, 3338458, 7180843, 8401296 and 8 more]; PFKM [PMID 340460, 2115809, 2923620, 3338458, 7180843, 8401296 and 8 more]; PFKP [PMID 340460, 2115809, 2923620, 3338458, 7180843, 8401296 and 8 more]; PYCR1 [PMID 3597357, 7180843, 9214289, 19185523, 19185524]; PYCR2 [PMID 3597357, 7180843, 9214289, 19185523, 19185524]; PYCR3 [PMID 3597357, 7180843, 9214289, 19185523, 19185524]; VNN1 [PMID 7180843, 10453733, 11047755, 19185523, 19185524]; VNN2 [PMID 7180843, 10453733, 11047755, 19185523, 19185524]; VNN3P [PMID 7180843, 10453733, 11047755, 19185523, 19185524].
NDUFA8 catalyses a step that precedes the step catalysed by ABAT [PMID 2925663, 7721088, 8155713, 8269919, 8786138, 9417993 and 1 more]; ALDH1B1 [PMID 7180843, 10453733, 11047755, 19185523, 19185524]; ALDH2 [PMID 7180843, 10453733, 11047755, 19185523, 19185524]; ALDH3A2 [PMID 7180843, 10453733, 11047755, 19185523, 19185524]; ALDH7A1 [PMID 7180843, 10453733, 11047755, 19185523, 19185524]; ALDH9A1 [PMID 7180843, 10453733, 11047755, 19185523, 19185524]; CFAP410 [PMID 340460, 2115809, 2923620, 3338458, 7180843, 8401296 and 8 more]; ENTPD1 [PMID 3081514, 7180843, 19185523, 19185524]; ENTPD3 [PMID 3081514, 7180843, 19185523, 19185524]; ENTPD8 [PMID 3081514, 7180843, 19185523, 19185524]; LEFTY1 [PMID 3597357, 7180843, 9214289, 19185523, 19185524]; MARK1 [PMID 340460, 2115809, 2923620, 3338458, 7180843, 8401296 and 8 more]; PFKL [PMID 340460, 2115809, 2923620, 3338458, 7180843, 8401296 and 8 more]; PFKM [PMID 340460, 2115809, 2923620, 3338458, 7180843, 8401296 and 8 more]; PFKP [PMID 340460, 2115809, 2923620, 3338458, 7180843, 8401296 and 8 more]; PYCR1 [PMID 3597357, 7180843, 9214289, 19185523, 19185524]; PYCR2 [PMID 3597357, 7180843, 9214289, 19185523, 19185524]; PYCR3 [PMID 3597357, 7180843, 9214289, 19185523, 19185524]; VNN1 [PMID 7180843, 10453733, 11047755, 19185523, 19185524]; VNN2 [PMID 7180843, 10453733, 11047755, 19185523, 19185524]; VNN3P [PMID 7180843, 10453733, 11047755, 19185523, 19185524].
NDUFA8 controls consumption of 4-Aminobutanoate [PMID 2925663, 8155713, 8269919, 8786138, 9417993]; 4-ammoniobutanal [PMID 2925663, 8155713, 8269919, 8786138, 9417993]; coenzyme Q10 [PMID 7180843, 9878551, 11695836, 12231006, 12837546, 14741580 and 5 more].
NDUFA8 controls production of 4-Aminobutanoate [PMID 2925663, 8155713, 8269919, 8786138, 9417993]; 4-ammoniobutanal [PMID 2925663, 8155713, 8269919, 8786138, 9417993]; ubiquinol-10 [PMID 7180843, 19185523, 19185524].
NDUFA8 is in a complex with NDUFA1 [PMID 12611891, 14681455, 15317750, 16756485, 16828051, 24344204 and 1 more]; NDUFA10 [PMID 12611891, 14681455, 15317750, 16756485, 16828051, 24344204 and 1 more]; NDUFA11 [PMID 12611891, 14681455, 16756485, 16828051, 24344204, 30030361]; NDUFA12 [PMID 12611891, 14681455, 16756485, 16828051, 24344204, 30030361]; NDUFA13 [PMID 12611891, 14681455, 16756485, 16828051, 24344204, 30030361]; NDUFA2 [PMID 12611891, 14681455, 16756485, 16828051, 24344204, 30030361]; NDUFA3 [PMID 12611891, 14681455, 15317750, 16756485, 16828051, 24344204 and 1 more]; NDUFA4 [PMID 12611891]; NDUFA5 [PMID 12611891, 14681455, 16756485, 16828051, 24344204, 30030361]; NDUFA6 [PMID 12611891, 14681455, 15317750, 16756485, 16828051, 24344204 and 1 more]; NDUFA7 [PMID 12611891, 14681455, 16756485, 16828051, 24344204, 30030361]; NDUFA9 [PMID 12611891, 14681455, 15317750, 16756485, 16828051, 24344204 and 1 more]; NDUFAB1 [PMID 12611891, 14681455, 16756485, 16828051, 24344204, 30030361]; NDUFB1 [PMID 12611891, 14681455, 16756485, 16828051, 24344204, 30030361]; NDUFB10 [PMID 12611891, 14681455, 16756485, 16828051, 24344204, 30030361]; NDUFB2 [PMID 12611891, 14681455, 16756485, 16828051, 24344204, 30030361]; NDUFB3 [PMID 12611891, 14681455, 16756485, 16828051, 24344204, 30030361]; NDUFB4 [PMID 12611891, 14681455, 16756485, 16828051, 24344204, 30030361]; NDUFB5 [PMID 12611891, 14681455, 16756485, 16828051, 24344204, 30030361]; NDUFB6 [PMID 12611891, 14681455, 16756485, 16828051, 24344204, 30030361]; NDUFB7 [PMID 12611891, 14681455, 16756485, 16828051, 24344204, 30030361]; NDUFB8 [PMID 12611891, 14681455, 16756485, 16828051, 24344204, 30030361]; NDUFB9 [PMID 12611891, 14681455, 16756485, 16828051, 24344204, 30030361]; NDUFC1 [PMID 12611891, 14681455, 15317750, 16756485, 16828051, 24344204 and 1 more]; NDUFC2 [PMID 12611891, 14681455, 16756485, 16828051, 24344204, 30030361].
NDUFA8 is in a complex with NDUFS1 [PMID 12611891, 14681455, 16756485, 16828051, 24344204, 30030361]; NDUFS2 [PMID 12611891, 14681455, 16756485, 16828051, 24344204, 30030361]; NDUFS3 [PMID 12611891, 14681455, 16756485, 16828051, 24344204, 30030361]; NDUFS4 [PMID 12611891, 14681455, 16756485, 16828051, 24344204, 30030361]; NDUFS5 [PMID 12611891, 14681455, 15317750, 16756485, 16828051, 24344204 and 1 more]; NDUFS6 [PMID 12611891, 14681455, 16756485, 16828051, 24344204, 30030361]; NDUFS7 [PMID 12611891, 14681455, 16756485, 16828051, 24344204, 30030361]; NDUFS8 [PMID 12611891, 14681455, 16756485, 16828051, 24344204, 30030361]; NDUFV1 [PMID 12611891, 14681455, 16756485, 16828051, 24344204, 30030361]; NDUFV2 [PMID 12611891, 14681455, 16756485, 16828051, 24344204, 30030361]; NDUFV3 [PMID 12611891, 14681455, 16756485, 16828051, 24344204, 30030361]; TUSC3.